Fatty Acid Metabolism in Homo sapiens
Subsystem of Bordbar2011_TissueSpecific-Myocyte_MetablicNetwork (BioModels MODEL1111070002), a genome-scale metabolic model of Homo sapiens. It holds 1 reaction and 6 genes.

reaction | equation | compartment | EC | gene rule | PMID
ACCOAC: acetyl-CoA carboxylase | Acetyl-CoA + ATP + Bicarbonate -> ADP + H+ + Malonyl-CoA + Phosphate | cytoplasm | 6.4.1.2 | NM_198834.1 or NM_198839.1 or NM_198836.1 or NM_198837.1 or NM_001093.2 or NM_198838.1 | -

Genes: NM_198834.1, NM_198839.1, NM_198836.1, NM_198837.1, NM_001093.2, NM_198838.1